snf-3, Protein SNF-3 (Caenorhabditis elegans)
=============================================

Lipid-related gene in the LIPID MAPS Proteome Database (LMP008120). Gene ID 173493. UniProt G5EBN9.

Synonyms: CELE_T13B5.1
GO function: neurotransmitter:sodium symporter activity (IEA)
GO component: integral component of membrane (IEA); plasma membrane (IEA)
Domains: Na/ntran_symport